Candidate Homo sapiens genes, from OCR of the figure and alias matching: GNAZ, GNAS, GNAQ, GNAL, GNA14, GNAI3, GNA11, GNAI2, GNAT1, GNAO1, GNAT2, GNAT3, GNAI1, PLXNA3, OGFR, EPB41, FAM3B, NT5E, TCP1, KIR2DL1, GNA15, LRPAP1, GAST

Caption: Expression of genes in the GA biosynthetic and signaling pathways. The biosynthetic pathway is modified from . The signaling pathway is modified from . The intensities are directly labeled besides the RAP identifiers in order as labeled for GID2. The color scale for intensities is shown at bottom left.
Paper: Global Gene Profiling of Laser-Captured Pollen Mother Cells Indicates Molecular Pathways and Gene Subfamilies Involved in Rice Meiosis. Xiang Tang, et al. Plant Physiol. 2010 Dec;154(4):1855-1870. PMC2996036, F8
Pathway figure: Expression of genes in the GA biosynthetic and signaling pathways
